Ptpra (MGI:MGI:97808)
GO-CAM causal activity model. Organism: Mus musculus.

Annotated activities:
- Ptpra acts causally upstream of or within protein phosphorylation [direct assay: PMID 14733908]
- Ptpra acts causally upstream of or within insulin receptor signaling pathway [mutant phenotype: PMID 14733908]
Other statements:
- Ptpra (part of signaling receptor complex) [sequence orthology: PMID 23382219]